ZC3HC1 (Homo sapiens): relations recorded in PhosphoSitePlus

ZC3HC1 has its phosphorylation controlled by CDK1 [PMID 17389604, 18220336, 18234856, 18452278, 18669648, 18691976 and 35 more]; CHEK1 [PMID 21851590, 23186163].